Candidate Homo sapiens genes, from OCR of the figure and alias matching: FADD, CASP3, CASP8

Caption: The original model by Neumann et al. and results of the model reduction. A. The original model decomposed into modules according to three steps of the CD95 signaling pathways: activation of caspase-8, pro-apoptotic pathway resulting in caspase-3 activation and anti-apoptotic pathway regulated by NF-κB. The species retained during the model reduction are colored; reactions are represented by solid lines. B. The modular view of the model. Activation of caspase-8 and p43-FLIP (product of cFLIPL cleavage) occurs at the DISC complex and triggers simultaneous processes of cell death and survival.
Paper: Model composition through model reduction: a combined model of CD95 and NF-κB signaling pathways. Elena Kutumova, et al. BMC Syst Biol. 2013;7:13-13. PMC3626841, F4
Pathway figure: Original model by Neumann et al
